A biosynthetic gene cluster
Organism: Pseudomonas viciae strain 11K1  (NCBI taxon 2505979)
Biosynthetic class: NRPS, Type I
Locus: CP035088.1, positions 3293161-3360567. Evidence linking the locus to the compound: Knock-out studies [doi:10.3389/fmicb.2019.00544]
Annotation: completeness unknown, quality questionable.

References: doi:10.3389/fmicb.2019.00544

This cluster makes Brasamide  (MIBiG BGC0003192).

Compounds
Brasamide : bioactivity: Antifungal (tested, not observed), Antibiotic (antibacterial) (tested, not observed); structure evidence: Mass spectrometry [doi:10.3389/fmicb.2019.00544]